Metabolic pathways from glucose and Gln to PA
Phospholipase D and the Maintenance of Phosphatidic Acid Levels for Regulation of Mammalian Target of Rapamycin (mTOR). David A. Foster, et al. J Biol Chem. 2014 Aug 15;289(33):22583-22588. PMC4132766, FIGURE 3

Metabolic pathways from glucose and Gln to PA. Glucose is converted into lipids via two pathways. The first pathway is the conversion of the glycolytic intermediate DHAP to G3P by G3P dehydrogenase (GPDH). G3P is then fatty acylated, first to LPA by G3P acyltransferase (GPAT) and then to PA by LPAAT. The second pathway utilizes the end product of glycolysis, pyruvate. Pyruvate is converted to acetyl-CoA, which condenses with oxaloacetate to form citrate. Citrate leaves the mitochondria and is then converted back to oxaloacetate and acetyl-CoA, which is then used to synthesize the fatty acids that will be used to acylate G3P and generate PA. With the exit of citrate from the TCA cycle, there is a need for anaplerotic replenishment of the carbon provided by citrate. This is provided by the conditionally essential amino acid Gln, which enters the TCA cycle by being deaminated to glutamate and then to α-ketoglutarate by transamination. Via the TCA cycle, most of the Gln is converted to malate and then to pyruvate to generate NADPH for fatty acid synthesis. Gln can also go from malate to oxaloacetate where it can then condense with acetyl-CoA derived from glucose to form citrate and then fatty acids as above. Gln can also be reductively carboxylated to isocitrate and then converted to citrate in a reverse TCA cycle reaction of isocitrate dehydrogenase. In the absence of Gln, glucose cannot be converted to fatty acid synthesis.

Possible Homo sapiens genes, matched automatically to the figure's text: PPAT
